Text mining of the figure suggests these Homo sapiens genes: ECD

Caption: (A) Biosynthetic gene cluster of BE-13793C 1 in Streptomyces sp. MA37 and (B) Proposed biosynthetic pathway of 1.
Paper: A Co-Culturing Approach Enables Discovery and Biosynthesis of a Bioactive Indole Alkaloid Metabolite. Fleurdeliz Maglangit, et al. Molecules. 2020 Jan;25(2):256. PMC7024260, F4
Pathway figure: Biosynthetic gene cluster of BE-13793C 1 in Streptomyces sp
